L-phenylalanine degradation in Rhizobium etli (strain ATCC 51251 / DSM 11541 / JCM 21823 / NBRC 15573 / CFN 42)

Class: Amino-acid degradation

Sub-pathway: acetoacetate and fumarate from L-phenylalanine
Step 4 of 6: Homogentisate 1,2-dioxygenase, gene hmgA (RHE_CH01746), UniProt Q2K9E5, EC 1.13.11.5
  homogentisate + O2 = 4-maleylacetoacetate + H(+) [RHEA:15449]
  Cofactors: Fe cation
  Function: Involved in the catabolism of homogentisate (2,5-dihydroxyphenylacetate or 2,5-OH-PhAc), a central intermediate in the degradation of phenylalanine and tyrosine. Catalyzes the oxidative ring cleavage of the aromatic ring of homogentisate to yield maleylacetoacetate.
  Evidence for the pathway: by sequence model
